Organism: Neisseria meningitidis serogroup C / serotype 2a (strain ATCC 700532 / DSM 15464 / FAM18)

Sub-pathway: L-glutamate 5-semialdehyde from L-glutamate
Step 1 of 2: Glutamate 5-kinase, gene proB (NMC1033), UniProt A1KTV5, EC 2.7.2.11
  L-glutamate + ATP = L-glutamyl 5-phosphate + ADP [RHEA:14877]
  Location: Cytoplasm
  Evidence for the pathway: by sequence model
Step 2 of 2: Gamma-glutamyl phosphate reductase, gene proA (NMC1032), UniProt A1KTV4, EC 1.2.1.41
  L-glutamate 5-semialdehyde + phosphate + NADP(+) = L-glutamyl 5-phosphate + NADPH + H(+) [RHEA:19541]
  Location: Cytoplasm
  Evidence for the pathway: by sequence model

Pathway: L-proline biosynthesis (amino-acid biosynthesis) in Neisseria meningitidis serogroup C / serotype 2a (strain ATCC 700532 / DSM 15464 / FAM18).
